Pathway figure: Schematic representation of the n-3 and n-6 fatty acid biosynthetic pathway with the enzymes responsible for each step of desaturation/elongation depicted in gray boxes
Paper: Polyunsaturated Fatty Acids of Marine Macroalgae: Potential for Nutritional and Pharmaceutical Applications . Hugo Pereira, et al. Mar Drugs. 2012 Sep;10(9):1920-1935. PMC3475264, F1

Caption: Schematic representation of the n-3 and n-6 fatty acid biosynthetic pathway with the enzymes responsible for each step of desaturation/elongation depicted in gray boxes. The partial β-oxidation that results in docosapentaenoic acid (DPA) or docosahexaenoic acid (DHA) formation is highlighted in blue. Differences occurring at each step are marked red in the chemical structure. Adapted from Marszalek and Lodish [].
